1-24:0-2-18:2-phosphatidylethanolamine (cpd25229) in ModelSEED biochemistry

formula C47H90NO8P, charge 0, mass 827.0; SMILES CCCCC/C=C\C/C=C\CCCCCCCC(=O)O[C@H](COC(=O)CCCCCCCCCCCCCCCCCCCCCCC)COP(=O)([O-])OCC[NH3+]; InChIKey QYPGZEKPAXTRRT-KLGOHHKGSA-N

Synonyms: 1-tetracosanoyl-2-(9Z,12Z-octadecadienoyl)-sn-glycero-3-phosphoethanolamine; 24:0-18:2-PE; phosphatidylethanolamine (1-24:0-2-18:2)

MetaCyc CPD-8392

Formed in:
- H2O [inside] + ATP [inside] + 1-24:0-2-18:2-phosphatidylethanolamine [inside] => ADP [inside] + Phosphate [inside] + H+ [inside] + 1-24:0-2-18:2-phosphatidylethanolamine [outside] (rxn18320, EC 3.6.3.1)
- H+ + 1-24:0-2-18:2-phosphatidylserine => CO2 + 1-24:0-2-18:2-phosphatidylethanolamine (rxn36977, EC 4.1.1.65)
Consumed in:
- L-Serine + 1-24:0-2-18:2-phosphatidylethanolamine <=> Aminoethanol + 1-24:0-2-18:2-phosphatidylserine (rxn23695, EC 2.7.8.29)